Participants:
- hydrogencarbonate (inside): CHEBI:17544; formula CHO3, charge -1; SMILES O=C([O-])O
- 2 x chloride (outside): CHEBI:17996; formula Cl, charge -1; SMILES [Cl-]
- hydrogencarbonate (outside): CHEBI:17544; formula CHO3, charge -1; SMILES O=C([O-])O
- 2 x chloride (inside): CHEBI:17996; formula Cl, charge -1; SMILES [Cl-]
Reaction SMILES (left to right): O=C([O-])O.[Cl-].[Cl-]>>O=C([O-])O.[Cl-].[Cl-]
Status: approved, transport across a membrane, chemically balanced.

Enzymes curated in Swiss-Prot (3 proteins, 3 organisms):
- Homo sapiens (Human): SLC26A3, Chloride anion exchanger (P40879; experimental; PMID:16606687, PMID:19321737, PMID:22159084, PMID:22627094)
- Mus musculus (Mouse): Slc26a3, Chloride anion exchanger (Q9WVC8; experimental; PMID:10428871, PMID:21976599)
- Rattus norvegicus (Rat): Slc26a3, Chloride anion exchanger (Q924C9; by similarity)

Literature: PMID:16606687, PMID:12411484

These participants make up RHEA:72203: hydrogencarbonate(in) + 2 chloride(out) = hydrogencarbonate(out) + 2 chloride(in)
Gene Ontology function: GO:0140900 chloride:bicarbonate antiporter activity
